EC 1.1.98.2: glucose-6-phosphate dehydrogenase (coenzyme-F420) (BRENDA)
Synonyms: Rv0407, coenzyme F420-dependent glucose-6-phosphate dehydrogenase, EC 1.1.99.34, F420-dependent glucose-6-phosphate dehydrogenase, FGD, FGD1, glucose-6-phosphate dehydrogenase

Protein:
- Mycobacterium avium, Mycobacterium gordonae, Mycobacterium kansasii, Mycobacterium leprae, Mycobacterium scrofulaceum, Mycobacterium tuberculosis, Mycobacterium tuberculosis H37Ra / ATCC 25177, Mycobacterium tuberculosis H37Rv, Mycolicibacterium fortuitum, Mycolicibacterium smegmatis, no activity in Actinomadura kijaniata, no activity in Corynebacterium ammoniagenes, no activity in Corynebacterium glutamicum, no activity in Corynebacterium matruchotii, no activity in Methanobacterium thermoautotrophicum, no activity in Methanobacterium thermoautotrophicum Marburg / DSM 2133, no activity in Methanosarcina barkeri, no activity in Methanosarcina barkeri Fusaro, no activity in Methanospirillum hungateii, no activity in Streptomyces achromogenes, no activity in Streptomyces aureofaciens, no activity in Streptomyces avermitilis, no activity in Streptomyces lincolnensis, no activity in Streptomyces lividans, no activity in Streptomyces rimosus, Nocardia asteroides, Nocardia brasiliensis, Nocardia otitidiscaviarum, Nocardia tartaricans, Rhodococcus jostii [Purwantini 1997, Purwantini 1996, Hasan 2010, Manjunatha 2006, Bashiri 2012, Nguyen 2016]
- formerly Nocardia amarae; Gordonia amarae [Purwantini 1997]
- gene Rv0407; Mycobacterium tuberculosis, Mycobacterium tuberculosis H37Rv [Bashiri 2007]
- fgd (A0QQJ4); Mycolicibacterium smegmatis [Purwantini 1998]
- fgd1 (P9WNE1); Mycobacterium tuberculosis, Mycobacterium tuberculosis H37Rv [Bashiri 2008]
- fgd1 (Q0RVH7); Mycobacterium tuberculosis [Oyugi 2016]

Natural substrates and products:
- intracellular glucose-6-phosphate in mycobacteria serves as a source of reducing power, and with the mycobacteria-specific F420-dependent glucose-6-phosphate dehydrogenase/F420 system, plays a protective role against oxidative stress imposed by host macrophages; Mycolicibacterium smegmatis [Hasan 2010]
- D-glucose 6-phosphate + oxidized coenzyme F420 -> 6-phospho-D-glucono-1,5-lactone + reduced coenzyme F420; Mycobacterium tuberculosis, Mycobacterium tuberculosis H37Rv, Rhodococcus jostii [Bashiri 2012, Nguyen 2016, Oyugi 2016]
- D-glucose 6-phosphate + oxidized coenzyme F420 -> D-glucono-1,5-lactone 6-phosphate + reduced coenzyme F420; Mycolicibacterium smegmatis, Mycobacterium avium, Mycobacterium leprae, Mycobacterium tuberculosis, Nocardia asteroides, Mycobacterium scrofulaceum, Nocardia otitidiscaviarum, Mycolicibacterium fortuitum, Mycobacterium kansasii, Mycobacterium gordonae, Nocardia brasiliensis, Nocardia tartaricans, Gordonia amarae, Mycobacterium tuberculosis H37Ra / ATCC 25177, Mycobacterium tuberculosis H37Rv [Purwantini 1997, Bashiri 2007]
- D-glucose 6-phosphate + oxidized coenzyme F420 -> D-glucono-1,5-lactone 6-phosphate + reduced coenzyme F420 (there are to separate glucose-6-phosphate dehydrogenase activities in Mycobacterium smegmatis: coenzyme F420-dependent glucose-6-phosphate dehydrogenase and NADP+-dependent glucose-6-phosphate dehydrogenase (EC 1.1.1.49)); Mycolicibacterium smegmatis [Purwantini 1996]
- D-glucose 6-phosphate + oxidized coenzyme F420 -> D-glucono-1,5-lactone 6-phosphate + reduced coenzyme F420 (there are two separate glucose-6-phosphate dehydrogenase activities in Mycobacterium smegmatis: coenzyme F420-dependent glucose-6-phosphate dehydrogenase and NADP+-dependent glucose-6-phosphate dehydrogenase (EC 1.1.1.49)); Mycolicibacterium smegmatis [Purwantini 1997]
- D-glucose 6-phosphate + oxidized coenzyme F420 => D-glucono-1,5-lactone 6-phosphate + reduced coenzyme F420; Mycobacterium leprae, Nocardia asteroides [Purwantini 1997]
- D-glucose 6-phosphate + oxidized coenzyme F420 => D-glucono-1,5-lactone 6-phosphate + reduced coenzyme F420 (there are two separate glucose-6-phosphate dehydrogenase activities in Gordona amarae: coenzyme F420-dependent glucose-6-phosphate dehydrogenase and NADP+-dependent glucose-6-phosphate dehydrogenase (EC 1.1.1.49)); Gordonia amarae [Purwantini 1997]
- D-glucose 6-phosphate + oxidized coenzyme F420 => D-glucono-1,5-lactone 6-phosphate + reduced coenzyme F420 (there are two separate glucose-6-phosphate dehydrogenase activities in Mycobacterium avium: coenzyme F420-dependent glucose-6-phosphate dehydrogenase and NADP+-dependent glucose-6-phosphate dehydrogenase (EC 1.1.1.49)); Mycobacterium avium [Purwantini 1997]
- D-glucose 6-phosphate + oxidized coenzyme F420 => D-glucono-1,5-lactone 6-phosphate + reduced coenzyme F420 (there are two separate glucose-6-phosphate dehydrogenase activities in Mycobacterium fortuitum: coenzyme F420-dependent glucose-6-phosphate dehydrogenase and NADP+-dependent glucose-6-phosphate dehydrogenase (EC 1.1.1.49)); Mycolicibacterium fortuitum [Purwantini 1997]
- D-glucose 6-phosphate + oxidized coenzyme F420 => D-glucono-1,5-lactone 6-phosphate + reduced coenzyme F420 (there are two separate glucose-6-phosphate dehydrogenase activities in Mycobacterium gordonae: coenzyme F420-dependent glucose-6-phosphate dehydrogenase and NADP+-dependent glucose-6-phosphate dehydrogenase (EC 1.1.1.49)); Mycobacterium gordonae [Purwantini 1997]
- D-glucose 6-phosphate + oxidized coenzyme F420 => D-glucono-1,5-lactone 6-phosphate + reduced coenzyme F420 (there are two separate glucose-6-phosphate dehydrogenase activities in Mycobacterium kansasii: coenzyme F420-dependent glucose-6-phosphate dehydrogenase and NADP+-dependent glucose-6-phosphate dehydrogenase (EC 1.1.1.49)); Mycobacterium kansasii [Purwantini 1997]
- D-glucose 6-phosphate + oxidized coenzyme F420 => D-glucono-1,5-lactone 6-phosphate + reduced coenzyme F420 (there are two separate glucose-6-phosphate dehydrogenase activities in Mycobacterium scrofulaceum: coenzyme F420-dependent glucose-6-phosphate dehydrogenase and NADP+-dependent glucose-6-phosphate dehydrogenase (EC 1.1.1.49)); Mycobacterium scrofulaceum [Purwantini 1997]
- D-glucose 6-phosphate + oxidized coenzyme F420 => D-glucono-1,5-lactone 6-phosphate + reduced coenzyme F420 (there are two separate glucose-6-phosphate dehydrogenase activities in Mycobacterium tuberculosis Ra: coenzyme F420-dependent glucose-6-phosphate dehydrogenase and NADP+-dependent glucose-6-phosphate dehydrogenase (EC 1.1.1.49)); Mycobacterium tuberculosis, Mycobacterium tuberculosis H37Ra / ATCC 25177, Mycobacterium tuberculosis H37Rv [Purwantini 1997]
- D-glucose 6-phosphate + oxidized coenzyme F420 => D-glucono-1,5-lactone 6-phosphate + reduced coenzyme F420 (there are two separate glucose-6-phosphate dehydrogenase activities in Mycobacterium tuberculosis Rv: coenzyme F420-dependent glucose-6-phosphate dehydrogenase and NADP+-dependent glucose-6-phosphate dehydrogenase (EC 1.1.1.49)); Mycobacterium tuberculosis, Mycobacterium tuberculosis H37Ra / ATCC 25177, Mycobacterium tuberculosis H37Rv [Purwantini 1997]
- D-glucose 6-phosphate + oxidized coenzyme F420 => D-glucono-1,5-lactone 6-phosphate + reduced coenzyme F420 (there are two separate glucose-6-phosphate dehydrogenase activities in Nocardia brasiliensis: coenzyme F420-dependent glucose-6-phosphate dehydrogenase and NADP+-dependent glucose-6-phosphate dehydrogenase (EC 1.1.1.49)); Nocardia brasiliensis [Purwantini 1997]
- D-glucose 6-phosphate + oxidized coenzyme F420 => D-glucono-1,5-lactone 6-phosphate + reduced coenzyme F420 (there are two separate glucose-6-phosphate dehydrogenase activities in Nocardia otitidiscaviarum: coenzyme F420-dependent glucose-6-phosphate dehydrogenase and NADP+-dependent glucose-6-phosphate dehydrogenase (EC 1.1.1.49)); Nocardia otitidiscaviarum [Purwantini 1997]
- D-glucose 6-phosphate + oxidized coenzyme F420 => D-glucono-1,5-lactone 6-phosphate + reduced coenzyme F420 (there are two separate glucose-6-phosphate dehydrogenase activities in Nocardia tartaricans: coenzyme F420-dependent glucose-6-phosphate dehydrogenase and NADP+-dependent glucose-6-phosphate dehydrogenase (EC 1.1.1.49)); Nocardia tartaricans [Purwantini 1997]

Substrates and products:
- there is no detectable enzyme activity with alpha-Dglucose 1-phosphate and alpha-D-galactose 1-phosphate. The enzyme also accepts D-glucose as substrate, although with very low catalytic activity; Rhodococcus jostii [Nguyen 2016]
- D-fructose 6-phosphate + oxidized coenzyme F420 -> ? + reduced coenzyme F420 (4.8% activity compared to D-glucose 6-phosphate); Rhodococcus jostii [Nguyen 2016]
- D-fructose-6-phosphate + oxidized coenzyme F420 -> ? (9% of the activity with 2 mM D-glucose 6-phosphate); Mycolicibacterium smegmatis [Purwantini 1996]
- D-glucosamine 6-phosphate + oxidized coenzyme F420 -> ? (2.8% activity compared to D-glucose 6-phosphate); Rhodococcus jostii [Nguyen 2016]
- D-glucose 6-phosphate + oxidized coenzyme F420 -> 6-phospho-D-glucono-1,5-lactone + reduced coenzyme F420 (100% activity); Rhodococcus jostii [Nguyen 2016]
- D-glucose 6-phosphate + oxidized coenzyme F420 -> D-glucono-1,5-lactone 6-phosphate + reduced coenzyme F420 (the purified enzyme used F420 as its obligate electron acceptor when D-glucose 6-phosphate is the substrate. NAD, NADP, flavin adenine dinucleotide, and flavin mononucleotide show no reactivity. The enzyme is very specific for D-glucose 6-phosphate. At pH 7.0 and 22°C, 10 mM D-mannose-6-phosphate and D-fructose-6-phosphate show 5% and 9%, respectively, of the activity with 2 mM D-glucose 6-phosphate. No activity with: D-fructose-1-phosphate, D-galactose-1-phosphate, D-galactose-6-phosphate, L-fucose-1-phosphate, D-glucose-1-phosphate, D-ribose-5-phosphate, D-ribose-1-phosphate, D-arabinose-5-phosphate, glyceraldehyde-3-phosphate, and glycerol-3-phosphate); Mycolicibacterium smegmatis [Purwantini 1996]
- D-mannose 6-phosphate + oxidized coenzyme F420 -> 6-phospho-D-mannono-1,5-lactone + reduced coenzyme F420 (1.1% activity compared to D-glucose 6-phosphate); Rhodococcus jostii [Nguyen 2016]
- D-mannose-6-phosphate + oxidized coenzyme F420 -> ? (5% of the activity with 2 mM D-glucose 6-phosphate); Mycolicibacterium smegmatis [Purwantini 1996]

Cofactors:
- the enzyme shows no significant activity when NAD+, NADP+, FAD, or FMN is used as alternative electron acceptor; Rhodococcus jostii [Nguyen 2016]
- coenzyme F420; Mycolicibacterium smegmatis, Mycobacterium avium, Mycobacterium leprae, Mycobacterium tuberculosis, Nocardia asteroides, Mycobacterium scrofulaceum, Nocardia otitidiscaviarum, Mycolicibacterium fortuitum, Mycobacterium kansasii, Mycobacterium gordonae, Nocardia brasiliensis, Nocardia tartaricans, Gordonia amarae [Purwantini 1997, Purwantini 1996, Bashiri 2007, Oyugi 2016]
- coenzyme F420 (a 5-deazaflavin derivative); Mycobacterium tuberculosis [Bashiri 2012]
- coenzyme F420 (the enzyme is strictly dependent on F420 as coenzyme); Rhodococcus jostii [Nguyen 2016]

Metals and ions:
- Mg2+ (required); Mycobacterium tuberculosis [Purwantini 1997]

Inhibitors (-):
- no inhibition: D-fructose-1-phosphate, D-galactose-1-phosphate, D-galactose-6-phosphate, L-fucose-1-phosphate, D-glucose-1-phosphate, D-ribose-5-phosphate, D-ribose-1-phosphate, D-arabinose-5-phosphate, glyceraldehyde-3-phosphate, and glycerol-3-phosphate; Mycolicibacterium smegmatis [Purwantini 1996]
- citrate (competitive); Mycobacterium tuberculosis [Bashiri 2008]

IC50:
- 0.043 mM for citrate; Mycobacterium tuberculosis [Bashiri 2008]

KM:
- 0.0009 mM for oxidized coenzyme F420 (mutant enzyme W44A, at pH 7.0 and 22°C); Mycobacterium tuberculosis [Oyugi 2016]
- 0.0026 mM for oxidized coenzyme F420 (wild type enzyme, at pH 7.0 and 22°C); Mycobacterium tuberculosis [Oyugi 2016]
- 0.004 mM for oxidized coenzyme F420 (pH 7.0, 40°C); Mycolicibacterium smegmatis [Purwantini 1996]
- 0.0042 mM for oxidized coenzyme F420 (mutant enzyme W44Y, at pH 7.0 and 22°C); Mycobacterium tuberculosis [Oyugi 2016]
- 0.0054 mM for oxidized coenzyme F420 (mutant enzyme W44F, at pH 7.0 and 22°C); Mycobacterium tuberculosis [Oyugi 2016]
- 0.0056 mM for oxidized coenzyme F420 (mutant enzyme E109Q, at pH 7.0 and 22°C); Mycobacterium tuberculosis [Oyugi 2016]
- 0.008 mM for oxidized coenzyme F420 (mutant enzyme H40A, at pH 7.0 and 22°C); Mycobacterium tuberculosis [Oyugi 2016]
- 0.022 mM for D-glucose 6-phosphate (wild type enzyme, at pH 7.0 and 22°C); Mycobacterium tuberculosis [Oyugi 2016]
- 0.027 mM for D-glucose 6-phosphate (mutant enzyme H40A, at pH 7.0 and 22°C); Mycobacterium tuberculosis [Oyugi 2016]
- 0.041 mM for D-glucose 6-phosphate (mutant enzyme E109Q, at pH 7.0 and 22°C); Mycobacterium tuberculosis [Oyugi 2016]
- 0.17 mM for D-glucose 6-phosphate (mutant enzyme W44Y, at pH 7.0 and 22°C); Mycobacterium tuberculosis [Oyugi 2016]
- 0.28 mM for D-glucose 6-phosphate (mutant enzyme W44A, at pH 7.0 and 22°C); Mycobacterium tuberculosis [Oyugi 2016]
- 0.31 mM for D-glucose 6-phosphate (wild type enzyme, at pH 7.5 and 25°C); Rhodococcus jostii [Nguyen 2016]
- 0.34 mM for D-glucose 6-phosphate (mutant enzyme W44F, at pH 7.0 and 22°C); Mycobacterium tuberculosis [Oyugi 2016]
- 1.6 mM for D-glucose 6-phosphate (pH 7, 40°C); Mycolicibacterium smegmatis [Purwantini 1996]
- 100 mM for D-glucose 6-phosphate (Km above 100 mM, mutant enzyme R282Q, at pH 7.5 and 25°C); Rhodococcus jostii [Nguyen 2016]
- 61 mM for D-glucose 6-phosphate (mutant enzyme K258N, at pH 7.5 and 25°C); Rhodococcus jostii [Nguyen 2016]
- 95 mM for D-glucose 6-phosphate (mutant enzyme K197N, at pH 7.5 and 25°C); Rhodococcus jostii [Nguyen 2016]

kcat:
- 0.001 s-1 for oxidized coenzyme F420 (mutant enzyme W44A, at pH 7.0 and 22°C); Mycobacterium tuberculosis [Oyugi 2016]
- 0.0012 s-1 for D-glucose 6-phosphate (mutant enzyme W44A, at pH 7.0 and 22°C); Mycobacterium tuberculosis [Oyugi 2016]
- 0.0016 s-1 for D-glucose 6-phosphate (mutant enzyme H40A, at pH 7.0 and 22°C); Mycobacterium tuberculosis [Oyugi 2016]
- 0.002 s-1 for oxidized coenzyme F420 (mutant enzyme H40A, at pH 7.0 and 22°C); Mycobacterium tuberculosis [Oyugi 2016]
- 0.02 s-1 for oxidized coenzyme F420 (mutant enzyme E109Q, at pH 7.0 and 22°C); Mycobacterium tuberculosis [Oyugi 2016]
- 0.023 s-1 for D-glucose 6-phosphate (mutant enzyme E109Q, at pH 7.0 and 22°C); Mycobacterium tuberculosis [Oyugi 2016]
- 0.041 s-1 for D-glucose 6-phosphate (mutant enzyme W44Y, at pH 7.0 and 22°C); Mycobacterium tuberculosis [Oyugi 2016]
- 0.047 s-1 for D-glucose 6-phosphate (kcat above 0.047 s-1, mutant enzyme R282Q, at pH 7.5 and 25°C); Rhodococcus jostii [Nguyen 2016]
- 0.06 s-1 for oxidized coenzyme F420 (mutant enzyme W44Y, at pH 7.0 and 22°C); Mycobacterium tuberculosis [Oyugi 2016]
- 0.57 s-1 for D-glucose 6-phosphate (mutant enzyme K258N, at pH 7.5 and 25°C); Rhodococcus jostii [Nguyen 2016]
- 1.4 s-1 for D-glucose 6-phosphate (wild type enzyme, at pH 7.0 and 22°C); Mycobacterium tuberculosis [Oyugi 2016]
- 1.4 s-1 for oxidized coenzyme F420 (wild type enzyme, at pH 7.0 and 22°C); Mycobacterium tuberculosis [Oyugi 2016]
- 17 s-1 for D-glucose 6-phosphate (wild type enzyme, at pH 7.5 and 25°C); Rhodococcus jostii [Nguyen 2016]
- 3.2 s-1 for oxidized coenzyme F420 (mutant enzyme W44F, at pH 7.0 and 22°C); Mycobacterium tuberculosis [Oyugi 2016]
- 3.5 s-1 for D-glucose 6-phosphate (mutant enzyme W44F, at pH 7.0 and 22°C); Mycobacterium tuberculosis [Oyugi 2016]
- 3.8 s-1 for D-glucose 6-phosphate (mutant enzyme K197N, at pH 7.5 and 25°C); Rhodococcus jostii [Nguyen 2016]

kcat/KM:
- 0.00067 mM-1 s-1 for D-glucose 6-phosphate (mutant enzyme R282Q, at pH 7.5 and 25°C); Rhodococcus jostii [Nguyen 2016]
- 0.004 mM-1 s-1 for D-glucose 6-phosphate (mutant enzyme W44A, at pH 7.0 and 22°C); Mycobacterium tuberculosis [Oyugi 2016]
- 0.0094 mM-1 s-1 for D-glucose 6-phosphate (mutant enzyme K258N, at pH 7.5 and 25°C); Rhodococcus jostii [Nguyen 2016]
- 0.04 mM-1 s-1 for D-glucose 6-phosphate (mutant enzyme K197N, at pH 7.5 and 25°C); Rhodococcus jostii [Nguyen 2016]
- 0.06 mM-1 s-1 for D-glucose 6-phosphate (mutant enzyme H40A, at pH 7.0 and 22°C); Mycobacterium tuberculosis [Oyugi 2016]
- 0.1 mM-1 s-1 for D-glucose 6-phosphate (mutant enzyme E109Q, at pH 7.0 and 22°C); Mycobacterium tuberculosis [Oyugi 2016]
- 0.2 mM-1 s-1 for D-glucose 6-phosphate (mutant enzyme W44Y, at pH 7.0 and 22°C); Mycobacterium tuberculosis [Oyugi 2016]
- 0.4 mM-1 s-1 for oxidized coenzyme F420 (mutant enzyme H40A, at pH 7.0 and 22°C); Mycobacterium tuberculosis [Oyugi 2016]
- 1 mM-1 s-1 for oxidized coenzyme F420 (mutant enzyme W44A, at pH 7.0 and 22°C); Mycobacterium tuberculosis [Oyugi 2016]
- 10 mM-1 s-1 for D-glucose 6-phosphate (mutant enzyme W44F, at pH 7.0 and 22°C); Mycobacterium tuberculosis [Oyugi 2016]
- 20 mM-1 s-1 for oxidized coenzyme F420 (mutant enzyme W44Y, at pH 7.0 and 22°C); Mycobacterium tuberculosis [Oyugi 2016]
- 4 mM-1 s-1 for oxidized coenzyme F420 (mutant enzyme E109Q, at pH 7.0 and 22°C); Mycobacterium tuberculosis [Oyugi 2016]
- 57 mM-1 s-1 for D-glucose 6-phosphate (wild type enzyme, at pH 7.5 and 25°C); Rhodococcus jostii [Nguyen 2016]
- 60 mM-1 s-1 for D-glucose 6-phosphate (wild type enzyme, at pH 7.0 and 22°C); Mycobacterium tuberculosis [Oyugi 2016]
- 600 mM-1 s-1 for oxidized coenzyme F420 (mutant enzyme W44F, at pH 7.0 and 22°C); Mycobacterium tuberculosis [Oyugi 2016]
- 600 mM-1 s-1 for oxidized coenzyme F420 (wild type enzyme, at pH 7.0 and 22°C); Mycobacterium tuberculosis [Oyugi 2016]

Specific activity:
- 0.008 µmol/min/mg (pH 7.0, 23°C); Mycobacterium leprae [Purwantini 1997]
- 0.014 µmol/min/mg (pH 7.0, 23°C); Mycobacterium tuberculosis [Purwantini 1997]
- 0.02 µmol/min/mg (pH 7.0, 23°C); Gordonia amarae [Purwantini 1997]
- 0.025 µmol/min/mg (pH 7.0, 23°C); Mycobacterium kansasii [Purwantini 1997]
- 0.076 µmol/min/mg (pH 7.0, 23°C); Nocardia tartaricans [Purwantini 1997]
- 0.083 µmol/min/mg (pH 7.0, 23°C); Mycolicibacterium fortuitum [Purwantini 1997]
- 0.088 µmol/min/mg (pH 7.0, 23°C); Nocardia asteroides [Purwantini 1997]
- 0.093 µmol/min/mg (pH 7.0, 23°C); Nocardia brasiliensis [Purwantini 1997]
- 0.117 µmol/min/mg (pH 7.0, 23°C); Mycobacterium tuberculosis [Purwantini 1997]
- 0.152 µmol/min/mg (pH 7.0, 23°C); Mycobacterium scrofulaceum [Purwantini 1997]
- 0.154 µmol/min/mg (pH 7.0, 23°C); Nocardia otitidiscaviarum [Purwantini 1997]
- 0.156 µmol/min/mg (pH 7.0, 23°C); Mycobacterium gordonae [Purwantini 1997]
- 0.313 µmol/min/mg (pH 7.0, 23°C); Mycobacterium avium [Purwantini 1997]
- 0.418 µmol/min/mg (pH 7.0, 23°C); Mycolicibacterium smegmatis [Purwantini 1997]
- 50.9 µmol/min/mg; Mycolicibacterium smegmatis [Purwantini 1996]

Function:
- Rv0132c is mis-annotated as an F420-dependent glucose-6-phosphate dehydrogenase, the protein encoded by gene Rv0132c does not show F420-dependent glucose-6-phosphate dehydrogenase activity. Three phosphate binding residues in FGD1, Lys198, Lys259, and Arg283, are not present in Rv0132c. Helix alpga9 in FGD1 is replaced by a smaller loop in Rv0132c, due to a deletion of four residues in this region. This expands the active site cavity for Rv0132c since this helix is part of the structure that caps the barrel to create the active site cavity. whereas Rv0132c, like FGD1, has the ability to bind F420, the two enzymes probably act on different substrates and catalyze different reactions. Structural comparison of Rv0132c with FGD1, overview. The Rv0132c-F420 complex is a substrate for the Tat pathway, which mediates translocation of the complex across the cytoplasmic membrane, where Rv0132c is anchored to the cell envelope; Mycobacterium tuberculosis [Bashiri 2012]
- physiological function (FGD1 is an F420-dependent glucose-6-phosphate dehydrogenase essential for activation of the anti-TB compound PA-824); Mycobacterium tuberculosis [Bashiri 2007]

Variants:
- E109Q (the mutant has 60fold decreased catalytic efficiency compared to the wild type enzyme); Mycobacterium tuberculosis [Oyugi 2016]
- H40A (the mutant has 1000fold decreased catalytic efficiency compared to the wild type enzyme); Mycobacterium tuberculosis [Oyugi 2016]
- K197N (the mutant shows strongly reduced catalytic efficiency compared to the wild type enzyme); Rhodococcus jostii [Nguyen 2016]
- K258N (the mutant shows strongly reduced catalytic efficiency compared to the wild type enzyme); Rhodococcus jostii [Nguyen 2016]
- R282Q (the mutant shows severely reduced catalytic efficiency compared to the wild type enzyme); Rhodococcus jostii [Nguyen 2016]
- W44A (the mutant has 2000fold decreased catalytic efficiency compared to the wild type enzyme); Mycobacterium tuberculosis [Oyugi 2016]
- W44F (the mutant has 2fold increased catalytic efficiency compared to the wild type enzyme); Mycobacterium tuberculosis [Oyugi 2016]
- W44Y (the mutant has 34fold decreased catalytic efficiency compared to the wild type enzyme); Mycobacterium tuberculosis [Oyugi 2016]

Subunits:
- dimer (2 * 40000, SDS-PAGE); Mycolicibacterium smegmatis [Purwantini 1996]
- homodimer (2 * 35200, SDS-PAGE, recombinant Rv0132c-D38 construct lacking the predicted N-terminal signal sequence); Mycobacterium tuberculosis [Bashiri 2012]

Molecular weight:
- 35200 Da (2 * 35200, SDS-PAGE, recombinant Rv0132c-D38 construct lacking the predicted N-terminal signal sequence); Mycobacterium tuberculosis [Bashiri 2012]
- 40000 Da (2 * 40000, SDS-PAGE); Mycolicibacterium smegmatis [Purwantini 1996]
- 75000 Da (gel filtration, recombinant Rv0132c-D38 construct lacking the predicted N-terminal signal sequence); Mycobacterium tuberculosis [Bashiri 2012]
- 78000 Da (gel filtration); Mycolicibacterium smegmatis [Purwantini 1996]

pH optimum:
- 5.5 (maxima at pH 5.5 and pH 8.0); Mycolicibacterium smegmatis [Purwantini 1996]
- 7; Mycobacterium tuberculosis [Oyugi 2016]
- 7 (assay at); Mycolicibacterium smegmatis, Mycobacterium avium, Mycobacterium leprae, Mycobacterium tuberculosis, Nocardia asteroides, Mycobacterium scrofulaceum, Nocardia otitidiscaviarum, Mycolicibacterium fortuitum, Mycobacterium kansasii, Mycobacterium gordonae, Nocardia brasiliensis, Nocardia tartaricans, Gordonia amarae [Purwantini 1997]
- 7.5 (assay at); Mycobacterium tuberculosis [Bashiri 2012]
- 7.5-8; Rhodococcus jostii [Nguyen 2016]
- 8 (maxima at pH 5.5 and pH 8.0); Mycolicibacterium smegmatis [Purwantini 1996]

pH range:
- 5-8.5 (pH 5: about 60% of maximal activity, pH 5.5: maximum, pH 7: about 50% of maximal activity, pH 8.0: maximal activity, pH 8.5: about 60% of maximal activity); Mycolicibacterium smegmatis [Purwantini 1996]

Temperature optimum:
- 23 °C (assay at); Mycolicibacterium smegmatis, Mycobacterium avium, Mycobacterium leprae, Mycobacterium tuberculosis, Nocardia asteroides, Mycobacterium scrofulaceum, Nocardia otitidiscaviarum, Mycolicibacterium fortuitum, Mycobacterium kansasii, Mycobacterium gordonae, Nocardia brasiliensis, Nocardia tartaricans, Gordonia amarae [Purwantini 1997]
- 60 °C; Mycolicibacterium smegmatis [Purwantini 1996]

Thermal stability:
- 35 °C (the enzyme exhibits melting temperature values above 35°C in most common buffer systems like HEPES, citrate, and phosphate); Rhodococcus jostii [Nguyen 2016]
- 50 °C (denaturation above); Mycolicibacterium smegmatis [Purwantini 1996]

Storage:
- -80°C, phosphate-based buffer with both NaCl and glycerol as additives, 1 year, less than 10% loss of activity; Rhodococcus jostii [Nguyen 2016]
- 4°C, 16 days, highly purified enzyme, retention of 60% and 20% of the original activity with and without glycerol, respectively; Mycolicibacterium smegmatis [Purwantini 1996]

Crystal structure:
- recombinant wild-type and selenomethionine-labeled FGD1, sitting drop vapour diffusion, mixing of protein solution in a 1:1 ratio with precipitant solution containing 1.6 M tri-sodium citrate, pH 6.5, microseeding, X-ray diffraction structure determination and analysis at 2.1 A resolution, multiwavelength anomalous diffraction; Mycobacterium tuberculosis [Bashiri 2007]
- sitting drop vapour diffusion method, native and selenomethionine-labeled FGD1 are successfully crystallized by vapor diffusion, with the crystals diffracting to 2.1 A resolution; Mycobacterium tuberculosis [Bashiri 2007]
- structure of the enzyme is determined by X-ray crystallography both in its apo state and in complex with F420 and citrate at resolutions of 1.90 and 1.95 A, respectively. The structure reveals a highly specific F420 binding mode, which is shared with several other F420-dependent enzymes. The competitive inhibitor citrate occupies the substrate binding pocket adjacent to F420. Modeling of the binding of the glucose 6-phosphate substrate identifies a positively charged phosphate binding pocket and shows that glucose 6-phosphate, like citrate, packs against the isoalloxazine moiety of F420 and helps promote a butterfly bend conformation that facilitates F420 reduction and catalysis; Mycobacterium tuberculosis [Bashiri 2008]

Cloning:
- expressed in Escherichia coli C41(DE3) cells; Rhodococcus jostii [Nguyen 2016]
- expressed in Escherichia coli Top10 cells; Mycobacterium tuberculosis [Oyugi 2016]
- expression in Escherichia coli BL21(DE3), no significant homology with NADP+-dependent glucose-6-phosphate dehydrogenases; Mycolicibacterium smegmatis [Purwantini 1998]
- gene Rv0132c, sequence comparisons and homology modeling of Rv0132c, expression of Rv0132c-D38 construct lacking the predicted N-terminal signal sequence in Mycobacterium smegmatis by nickel affinity chromatography and gel filtration, co-expression with coenzyme F420; Mycobacterium tuberculosis [Bashiri 2012]
- initial attempts to produce recombinant FGD1 using Escherichia coli as a host is unsuccessful, but when the alternative host Mycobacterium smegmatis is used, soluble protein yields of 7 mg/l of culture are achieved; Mycobacterium tuberculosis [Bashiri 2007]
- recombinant expression of His-tagged wild-type and selenomethionine-labeled FGD1 in Mycobacterium smegmatis strain mc24517; Mycobacterium tuberculosis [Bashiri 2007]

Purification:
- ammonium sulfate fractionation, phenyl-Sepharose column chromatography, F420ether-linked aminohexylSepharose 4B affinity chromatography, and quaternary aminoethyl-Sephadex column chromatography; Mycolicibacterium smegmatis [Purwantini 1996]
- HisTrap column chromatography and Superdex 200 gel filtration; Rhodococcus jostii [Nguyen 2016]
- Ni-NTA column chromatography and Sephacryl 200 gel filtration; Mycobacterium tuberculosis [Oyugi 2016]
- recombinant His-tagged wild-type and selenomethionine-labeled FGD1 from Mycobacterium smegmatis strain mc24517 by nickel affinity chromatography and gel filtration; Mycobacterium tuberculosis [Bashiri 2007]

Application:
- medicine (PA-824 is a compound for the treatment of tuberculosis (undergoing human trials). PA-824 is a prodrug of the nitroimidazole class, requiring bioreductive activation of an aromatic nitro group to exert an antitubercular effect. Resistance to PA-824 (a nitroimidazo-oxazine) and CGI-17341 (a nitroimidazo-oxazole) is most commonly mediated by loss of a specific glucose-6-phosphate dehydrogenase or its deazaflavin cofactor F420, which together provide electrons for the reductive activation of this class of molecules. Although glucose-6-phosphate dehydrogenase and F420 are necessary for sensitivity to these compounds, they are not sufficient and require additional accessory proteins that directly interact with the nitroimidazole. The sensitivity of Mtb to PA-824 and related compounds is mediated by a protein that is highly specific for subtle structural variations in these bicyclic nitroimidazoles); Mycobacterium tuberculosis [Manjunatha 2006]

Names used:
- coenzyme F420-dependent glucose-6-phosphate dehydrogenase; Mycolicibacterium smegmatis [Purwantini 1996]
- F420-dependent glucose-6-phosphate dehydrogenase; Mycolicibacterium smegmatis, Mycobacterium avium, Mycobacterium leprae, Mycobacterium tuberculosis, Nocardia asteroides, Mycobacterium scrofulaceum, Nocardia otitidiscaviarum, Mycolicibacterium fortuitum, Mycobacterium kansasii, Mycobacterium gordonae, Nocardia brasiliensis, Nocardia tartaricans, Gordonia amarae, Rhodococcus jostii [Purwantini 1997, Bashiri 2007, Bashiri 2012, Nguyen 2016, Oyugi 2016]
- FGD; Mycolicibacterium smegmatis, Mycobacterium avium, Mycobacterium leprae, Mycobacterium tuberculosis, Nocardia asteroides, Mycobacterium scrofulaceum, Nocardia otitidiscaviarum, Mycolicibacterium fortuitum, Mycobacterium kansasii, Nocardia brasiliensis, Nocardia tartaricans, Gordonia amarae [Purwantini 1997, Bashiri 2012, Oyugi 2016]
- FGD1; Mycobacterium tuberculosis, Rhodococcus jostii [Manjunatha 2006, Bashiri 2007, Bashiri 2012, Nguyen 2016]
- glucose-6-phosphate dehydrogenase; Mycolicibacterium smegmatis [Purwantini 1998]

References:
[Purwantini 1997] Purwantini, E.; Gillis, T.P.; Daniels, L. Presence of F420-dependent glucose-6-phosphate dehydrogenase in Mycobacterium and Nocardia species, but absence from Streptomyces and Corynebacterium species and methanogenic archaea (1997), FEMS Microbiol. Lett., 146, 129-134.
[Purwantini 1996] Purwantini, E.; Daniels, L. Purification of a novel coenzyme F420-dependent glucose-6-phosphate dehydrogenase from Mycobacterium smegmatis (1996), J. Bacteriol., 178, 2861-2866.
[Purwantini 1998] Purwantini, E.; Daniels, L. Molecular analysis of the gene encoding F420-dependent glucose-6-phosphate dehydrogenase from Mycobacterium smegmatis (1998), J. Bacteriol., 180, 2212-2219.
[Bashiri 2008] Bashiri, G.; Squire, C.J.; Moreland, N.J.; Baker, E.N. Crystal structures of F420-dependent glucose-6-phosphate dehydrogenase FGD1 involved in the activation of the anti-tuberculosis drug candidate PA-824 reveal the basis of coenzyme and substrate binding (2008), J. Biol. Chem., 283, 17531-17541.
[Hasan 2010] Hasan, M.R.; Rahman, M.; Jaques, S.; Purwantini, E.; Daniels, L. Glucose-6-phosphate accumulation in mycobacteria: Implications for a novel F420-dependent anti-oxidant defense system (2010), J. Biol. Chem., 285, 19135-19144.
[Manjunatha 2006] Manjunatha, U.H.; Boshoff, H.; Dowd, C.S.; Zhang, L.; Albert, T.J.; Norton, J.E.; Daniels, L.; Dick, T.; Pang, S.S.; Barry, C.E. Identification of a nitroimidazo-oxazine-specific protein involved in PA-824 resistance in Mycobacterium tuberculosis (2006), Proc. Natl. Acad. Sci. USA, 103, 431-436.
[Bashiri 2007] Bashiri, G.; Squire, C.J.; Baker, E.N.; Moreland, N.J. Expression, purification and crystallization of native and selenomethionine labeled Mycobacterium tuberculosis FGD1 (Rv0407) using a Mycobacterium smegmatis expression system (2007), Protein Expr. Purif., 54, 38-44.
[Bashiri 2012] Bashiri, G.; Perkowski, E.; Turner, A.; Feltcher, M.; Braunstein, M.; Baker, E. Tat-dependent translocation of an F420-binding protein of Mycobacterium tuberculosis (2012), PLoS ONE, 7, e45003.
[Nguyen 2016] Nguyen, Q.T.; Trinco, G.; Binda, C.; Mattevi, A.; Fraaije, M.W. Discovery and characterization of an F420-dependent glucose-6-phosphate dehydrogenase (Rh-FGD1) from Rhodococcus jostii RHA1 (2016), Appl. Microbiol. Biotechnol., 101, 2831-2842.
[Oyugi 2016] Oyugi, M.A.; Bashiri, G.; Baker, E.N.; Johnson-Winters, K. Investigating the reaction mechanism of F420-dependent glucose-6-phosphate dehydrogenase from Mycobacterium tuberculosis: Kinetic analysis of the wild-type and mutant enzymes (2016), Biochemistry, 55, 5566-5577.